The path of carbon in photosynthesis (Calvin )
A re-investigation of the path of carbon in photosynthesis utilizing GC/MS methodology. Unequivocal verification of the participation of octulose phosphates in the pathway. Ian L. Flanigan, et al. Photosynth Res. 2006 Nov;90(2):149-159. PMC1779625, F1

The path of carbon in photosynthesis (Calvin ). Each asterisk (*) represents a carbon atom labelled during one turn of the cycle. For explanation of abbreviations, see preceding paper
